Reaction: NADH (MNXM10) + L-galactono-1,4-lactone (MNXM1105119) + H(+) (MNXM1) = alpha-L-galactose (MNXM1364487) + NAD(+) (MNXM8)
Mass and charge balanced.
Compounds:
- NADH (MNXM10; chebi:57945), C21H27N7O14P2, charge -2, SMILES NC(=O)C1=CN([C@@H]2O[C@H](COP(=O)([O-])OP(=O)([O-])OC[C@H]3O[C@@H](N4C=NC5=C4N=CN=C5N)[C@H](O)[C@@H]3O)[C@@H](O)[C@H]2O)C=CC1
- L-galactono-1,4-lactone (MNXM1105119; chebi:17464), C6H10O6, charge 0, SMILES O=C1O[C@H]([C@@H](O)CO)[C@@H](O)[C@@H]1O
- H(+) (MNXM1; mnx:PROTON), H, charge 1, SMILES [H+]
- alpha-L-galactose (MNXM1364487; chebi:42905), C6H12O6, charge 0, SMILES OC[C@@H]1O[C@@H](O)[C@@H](O)[C@H](O)[C@@H]1O
- NAD(+) (MNXM8; chebi:57540), C21H26N7O14P2, charge -1, SMILES NC(=O)C1=CC=C[N+]([C@@H]2O[C@H](COP(=O)([O-])OP(=O)([O-])OC[C@H]3O[C@@H](N4C=NC5=C4N=CN=C5N)[C@H](O)[C@@H]3O)[C@@H](O)[C@H]2O)=C1

The same reaction in each source database:
- SABIO-RK: NAD+ + L-Galactose = NADH + H+ + L-Galactono-1,4-lactone

Names: D-threo-aldose 1-dehydrogenase
EC numbers: 1.1.1.122 (D-threo-aldose 1-dehydrogenase)
Source identifiers: SABIO-RK 11177
MetaNetX MNXR150037
